Organism: Cyanidium caldarium (Red alga)

Sub-pathway: lipid IV(A) from (3R)-3-hydroxytetradecanoyl-[acyl-carrier-protein] and UDP-N-acetyl-alpha-D-glucosamine
Step 1 of 6: Acyl-[acyl-carrier-protein]--UDP-N-acetylglucosamine O-acyltransferase, gene lpxA, UniProt Q9TLX4, EC 2.3.1.129
  a (3R)-hydroxyacyl-[ACP] + UDP-N-acetyl-alpha-D-glucosamine = a UDP-3-O-[(3R)-3-hydroxyacyl]-N-acetyl-alpha-D-glucosamine + holo-[ACP] [RHEA:67812]
  Location: Plastid, chloroplast
  Evidence for the pathway: by sequence model
Step 2 of 6: UDP-3-O-acyl-N-acetylglucosamine deacetylase, gene lpxC, UniProt Q9TLX3, EC 3.5.1.108
  a UDP-3-O-[(3R)-3-hydroxyacyl]-N-acetyl-alpha-D-glucosamine + H2O = a UDP-3-O-[(3R)-3-hydroxyacyl]-alpha-D-glucosamine + acetate [RHEA:67816]
  Cofactors: Zn(2+)
  Location: Plastid, chloroplast
  Evidence for the pathway: by sequence model

Pathway: lipid IV(A) biosynthesis (glycolipid biosynthesis) in Cyanidium caldarium (Red alga).
